Exploiting synthetic lethal interactions for the treatment of human cancer
Exploiting synthetic lethal interactions for targeted cancer therapy. H. Christian Reinhardt, et al. Cell Cycle. ;8(19):3112-3119. PMC3057180, Figure 2

Exploiting synthetic lethal interactions for the treatment of human cancer. DNA damage signaling networks commonly show extensive rewiring incancercells.(A)Inp53andATM-proficient cancer cells primarily promotes apoptosis. Due to a functional proapoptotic ATM-Chk2-p53- Puma/Noxa signaling axis conventional DNA-damaging chemotherapeutics should be recommended. (B) Loss of p53 in cancer cells largely abrogates DNA damage-induced apoptosis. in these cells ATM signaling is re-directed to induce a robust cell cycle arrest following genotoxic stress. ATM-mediated homologous recombination repair remains intact in p53-deficient cancer cells. Rewiring of DNA damage-induced ATM signaling promotes cellular survival in response to DNA damage. Treatment of p53-deficient tumors should include a combination of conventional DNA-damaging chemotherapy and ATM inhibitors. (C) Loss of ATM selectively reduces the induction of the pro-apoptotic p53 target genes Puma and Noxa following genotoxic stress. induction of the cell cycle-regulatory p53 target genes p21 and Gadd45α remains intact allowing ATM-depleted cancer cells to arrest the cell cycle after DNA damage. ATM-deficient cancer cells with retained p53 expression depend on the DNA-PKcs-mediated NHEJ pathway to repair chemotherapy-induced DSBs and maintain genomic stability. Abolishing DNA-PKcs signaling in these cells results in a dramatically increased sensitivity to DNA-damaging chemotherapy. Treatment of ATM-deficient tumors with retained p53 expression should include a combination of conventional DNA-damaging chemotherapy and DNA-PKcs inhibitors. (D) The combined loss of ATM and p53 precludes the execution of functional cell cycle checkpoints in cancer cells that are exposed to DNA-damaging agents. This inability to halt progression through the cell cycle despite the presence of DNA damage ultimately results in mitotic catastrophe. p53 and ATM-deficient cancer cells should be exquisitely sensitive to treatment with conventional DNA-damaging chemotherapy.

Text mining of the figure suggests these Homo sapiens genes: ATM, GIP, ATR
